Pathway figure: Metabolic engineering and non-metabolic engineering of violacein production
Paper: A comprehensive review on violacein production by microbial fermentation. Qining Zhang, et al. Biodes Res. 2025 Sep;7(3). PMC12710047, F4

Caption: Metabolic engineering and non-metabolic engineering of violacein production. A. Engineering E. coli for violacein production focuses on optimizing the vioABCDE biosynthetic pathway and enhancing L-tryptophan synthesis. B. Performance of the L-Trp biosensor. In the absence of L-Trp, the TnaC leader peptide is released from the tRNA and ribosome, enabling the Rho factor to bind to the Rho-dependent terminator on tnaCAB, thereby prematurely terminating transcription. In the presence of L-Trp, Rho binding is blocked, allowing transcription of tnaCAB to proceed. To leverage this mechanism, tnaAB was replaced with eGFP, creating a TnaC-based native-like regulatory device that can be induced by intracellular L-Trp, enabling real-time monitoring of L-Trp concentration via a fluorescent signal. C. Addition of antibiotics, antioxidants, or QS system-activating factors to enhance violacein production. D. Application of abiotic stressors to enhance violacein production. Abbreviations: G6P, glucose 6-phosphate; FDP, fructose 1,6-biphosphate; DHAP, dihydroxyacetone phosphate; G3P, glyceraldehyde 3-phosphate; PEP, phosphoenolpyruvate; PYR, pyruvate; AcCoA, acetyl-CoA; CIT, citrate; MAL, malate; OAA, oxaloacetate; E4P, erythrose 4-phosphate; DS, 3-deoxy-7-phosphoheptulonate synthase; DAHP, 3-deoxy-d-arabino-heptulosonic acid 7-phosphate; CM, chorismate mutase; CA, chorismic acid; Phe, phenylalanine; Tyr, tyrosine; Trp, tryptophan; Vio, violacein; aroF, 3-deoxy-D-arabino-heptulosonate-7-phosphate synthase; aroG, 3-deoxy-D-arabino-heptulosonate-7-phosphate synthase; aroH, 3-deoxy-D-arabino-heptulosonate-7-phosphate synthase; trpE, anthranilate synthase component I; trpD, anthranilate phosphoribosyltransferase; serA, D-3-phosphoglycerate dehydrogenase
